Chorismate biosynthesis in Pasteurella multocida (strain Pm70)

Class: Metabolic intermediate biosynthesis

Sub-pathway: chorismate from D-erythrose 4-phosphate and phosphoenolpyruvate
Step 2 of 7: 3-dehydroquinate synthase, gene aroB (PM1223), UniProt P57924, EC 4.2.3.4
  7-phospho-2-dehydro-3-deoxy-D-arabino-heptonate = 3-dehydroquinate + phosphate [RHEA:21968]
  Cofactors: NAD(+), Co(2+), Zn(2+)
  Location: Cytoplasm
  Function: Catalyzes the conversion of 3-deoxy-D-arabino-heptulosonate 7-phosphate (DAHP) to dehydroquinate (DHQ).
  Evidence for the pathway: by sequence model
Step 3 of 7: 3-dehydroquinate dehydratase, gene aroQ (PM1093), UniProt P57903, EC 4.2.1.10
  3-dehydroquinate = 3-dehydroshikimate + H2O [RHEA:21096]
  Function: Catalyzes a trans-dehydration via an enolate intermediate.
Step 4 of 7: Shikimate dehydrogenase (NADP(+)), gene aroE (PM1271), UniProt P57932, EC 1.1.1.25
  shikimate + NADP(+) = 3-dehydroshikimate + NADPH + H(+) [RHEA:17737]
  Function: Involved in the biosynthesis of the chorismate, which leads to the biosynthesis of aromatic amino acids. Catalyzes the reversible NADPH linked reduction of 3-dehydroshikimate (DHSA) to yield shikimate (SA).
  Evidence for the pathway: by sequence model
Step 5 of 7: Shikimate kinase, gene aroK (PM1224), UniProt P57925, EC 2.7.1.71
  shikimate + ATP = 3-phosphoshikimate + ADP + H(+) [RHEA:13121]
  Cofactors: Mg(2+)
  Location: Cytoplasm
  Evidence for the pathway: by sequence model
Step 6 of 7: 3-phosphoshikimate 1-carboxyvinyltransferase, gene aroA (PM0839), UniProt Q04570, EC 2.5.1.19
  3-phosphoshikimate + phosphoenolpyruvate => 5-O-(1-carboxyvinyl)-3-phosphoshikimate + phosphate [RHEA:21256]
  Location: Cytoplasm
  Function: Catalyzes the transfer of the enolpyruvyl moiety of phosphoenolpyruvate (PEP) to the 5-hydroxyl of shikimate-3-phosphate (S3P) to produce enolpyruvyl shikimate-3-phosphate and inorganic phosphate.
  Evidence for the pathway: by sequence model
Step 7 of 7: Chorismate synthase, gene aroC (PM0359), UniProt P57840, EC 4.2.3.5
  5-O-(1-carboxyvinyl)-3-phosphoshikimate = chorismate + phosphate [RHEA:21020]
  Cofactors: FMNH2
  Evidence for the pathway: by sequence model
